SATB1 (Homo sapiens): relations recorded in PhosphoSitePlus

SATB1 has its phosphorylation controlled by PRKCA [PMID 16630892, 20351170].